Pathway figure: A Defect in Menadione Biosynthesis Induces Global Changes in Gene Expression in Staphylococcus aureus
Paper: PMC2566006
Candidate Homo sapiens genes, from OCR of the figure and alias matching: PAM, GALM, GAPT, CDA, SDHB, SDHC, SDHA, TKT, SUCO, PDC, ADA, GLA, DIP
